Pathway: chorismate biosynthesis
Organism: Bacillus cereus (strain ATCC 10987 / NRS 248)

Class: Metabolic intermediate biosynthesis

Sub-pathway: chorismate from D-erythrose 4-phosphate and phosphoenolpyruvate
Step 2 of 7: 3-dehydroquinate synthase, gene aroB (BCE_1644), UniProt Q73AX8, EC 4.2.3.4
  7-phospho-2-dehydro-3-deoxy-D-arabino-heptonate = 3-dehydroquinate + phosphate [RHEA:21968]
  Cofactors: Co(2+), Zn(2+), NAD(+)
  Location: Cytoplasm
  Function: Catalyzes the conversion of 3-deoxy-D-arabino-heptulosonate 7-phosphate (DAHP) to dehydroquinate (DHQ).
  Evidence for the pathway: by sequence model
Step 3 of 7: 3-dehydroquinate dehydratase, gene aroQ (BCE_4272), UniProt Q730Z4, EC 4.2.1.10
  3-dehydroquinate = 3-dehydroshikimate + H2O [RHEA:21096]
  Function: Catalyzes a trans-dehydration via an enolate intermediate.
  Evidence for the pathway: by sequence model
Step 4 of 7: Shikimate dehydrogenase (NADP(+)), gene aroE (BCE_4415), UniProt Q730K1, EC 1.1.1.25
  shikimate + NADP(+) = 3-dehydroshikimate + NADPH + H(+) [RHEA:17737]
  Evidence for the pathway: by sequence model
Step 6 of 7: 3-phosphoshikimate 1-carboxyvinyltransferase, gene aroA (BCE_2994), UniProt Q736A7, EC 2.5.1.19
  3-phosphoshikimate + phosphoenolpyruvate => 5-O-(1-carboxyvinyl)-3-phosphoshikimate + phosphate [RHEA:21256]
  Location: Cytoplasm
  Function: Catalyzes the transfer of the enolpyruvyl moiety of phosphoenolpyruvate (PEP) to the 5-hydroxyl of shikimate-3-phosphate (S3P) to produce enolpyruvyl shikimate-3-phosphate and inorganic phosphate.
  Evidence for the pathway: by sequence model
Step 7 of 7: Chorismate synthase 1, gene aroC1 (BCE_1643), UniProt Q73AX9, EC 4.2.3.5
  5-O-(1-carboxyvinyl)-3-phosphoshikimate = chorismate + phosphate [RHEA:21020]
  Cofactors: FMNH2
  Evidence for the pathway: by sequence model
Step 7 of 7: Chorismate synthase 2, gene aroC2 (BCE_2997), UniProt Q736A4, EC 4.2.3.5
  5-O-(1-carboxyvinyl)-3-phosphoshikimate = chorismate + phosphate [RHEA:21020]
  Cofactors: FMNH2
  Evidence for the pathway: by sequence model
